CCND1 (cyclin D1)
Signalling relations curated in SPIKE. Organism: Homo sapiens.

Member of: cyclin D1*/CDK6/CDKN1B (complex); cyclin D1*/CDK4/CDKN1B (complex); cyclin D1*/CDK4/CDKN1A (complex); cyclin D1*/CDK6/CDKN1A (complex); CycD (family); Cyclin D1:Cdk6  (complex); Cyclin D1:Cdk4  (complex)
Upstream: MIR155 inhibits (-) CCND1. Luciferase activity assay [Jiang 2009, PMID 19538740]
Upstream: MIR503 inhibits (-) CCND1. Luciferase activity assay [Jiang 2009, PMID 19538740]
Upstream: MIR19A inhibits (-) CCND1. Luciferase activity assay [Qin 2010, PMID 20133739]
Upstream: MIR15A inhibits (-) CCND1. Luciferase activity assay [Deshpande 2009, PMID 19823025] [Wan 2011, PMID 21741842] [Bonci 2008, PMID 18931683]
Upstream: MIR195 inhibits (-) CCND1. Luciferase activity assay [Xu 2009, PMID 19441017]
Upstream: RASSF1 inhibits (-) CCND1 by translational regulation [Shivakumar 2002, PMID 12024041]
Upstream: MIRLET7B inhibits (-) CCND1 [Schultz 2008, PMID 18379589]
Upstream: LEF/TCFs activates (+) CCND1 by transcription regulation. Xenopus [Tanaka 2003, PMID 12951437]
Upstream: LEF/TCF-BETA CATENIN activates (+) CCND1 by transcription regulation [Komiya 2008, PMID 19279717] [Hwang 2010, PMID 21056029]
Upstream: GTF2I activates (+) CCND1 by transcription regulation [Desgranges 2005, PMID 16314517]
Upstream: MIR302A inhibits (-) CCND1. Luciferase activity assay [Card 2008, PMID 18710938]
Upstream: MIR20A inhibits (-) CCND1. Luciferase activity assay [Yu 2008, PMID 18695042] [Deshpande 2009, PMID 19823025]
Upstream: MIR17 inhibits (-) CCND1. Luciferase activity assay [Yu 2008, PMID 18695042] [Deshpande 2009, PMID 19823025]
Upstream: GDE1 inhibits (-) CCND1 by mrna stability [Bonci 2008, PMID 18931683] [Wan 2011, PMID 21741842]
Upstream: EHMT1 activates (+) CCND1 by transcription regulation [Shirato 2009, PMID 19010785]
Upstream: MIR16-1 inhibits (-) CCND1 [Chen 2008, PMID 18483394]
Upstream: FBXO31 inhibits (-) CCND1 by physical interaction [Santra 2009, PMID 19412162]
Upstream: SCF-FBX4-aLpha-B Crystallin inhibits (-) CCND1 by ubiquitination [Lin 2006, PMID 17081987]
Upstream: AP-1_I activates (+) CCND1 by transcription regulation [Ouafik 2009, PMID 19166930] [Brown 1998, PMID 9710644]
Upstream: GSK3B inhibits (-) CCND1 by phosphorylation [Diehl 1998, PMID 9832503]
Upstream: FBXW8 inhibits (-) CCND1 by ubiquitination [Okabe 2006, PMID 17205132]
Upstream: SCF-FBXO31 inhibits (-) CCND1 by ubiquitination [Santra 2009, PMID 19412162]
Upstream: FOXM1 activates (+) CCND1 by transcription regulation [Liu 2006, PMID 16585184] [Ye 1999, PMID 10567581] [Wang 2001, PMID 11391529] [Wang 2001, PMID 11572993]
Upstream: ESR1 activates (+) CCND1 by transcription regulation [Altucci 1996, PMID 8649771]
Upstream: EGFR activates (+) CCND1 by transcription regulation [Xie 1994, PMID 7945309]
Upstream: BTG2 inhibits (-) CCND1 [Guardavaccaro 2000, PMID 10669755]
Upstream: NFkB activates (+) CCND1 by transcription regulation [Joyce 1999, PMID 10464245]
Upstream: SIN3A complex inhibits (-) CCND1. By histones  deacetylation [Chi 2010, PMID 20574448]
Upstream: E2F1-3 activates (+) CCND1 by transcription regulation [Kel AE 2001, PMID 11491305]
Downstream: CCND1 activates (+) CDK4 by physical interaction [Shu 2007, PMID 17517622]
Downstream: CCND1 activates (+) CDK6 by physical interaction [Shu 2007, PMID 17517622]
Interacts with: TAF1 (IP) [PMID 16713569]; ORC4 (Y2H) [PMID 15232106, 17145710]; CDK2 [PMID 10542199]; CDK6 (IP) [PMID 15232106, 16713569]; CDK4 (Y2H) [PMID 7568034, 15232106, 17145710]; CDKN1A (Y2H) [PMID 9106657, 15232106, 17145710]; CDKN1B (Y2H) [PMID 17145710]; PPP1CB (Y2H) [PMID 17145710]; PPP1CC (Y2H) [PMID 17145710]; CIB1 (IP) [PMID 9106657]; AR (IP) [PMID 10344732, 16713569]; MCM10 (Y2H) [PMID 15232106, 17145710]; INSM1 [PMID 16569215]; FBXO31 (IP) [PMID 19412162]; BRCA1 (IP) [PMID 16713569, 17334399]